Transport systems of one family in the Transporter Classification Database ().

Protein: CAP9487557.1

Protein: WP_373697965.1

Together, these records describe Family 1.M.20 (TC 1.M.20).